CLIC4 (chloride intracellular channel 4)
Signalling relations curated in SPIKE. Organism: Homo sapiens.

Interacts with: MCC (Y2H) [PMID 17145710]; ACTB (IP) [PMID 16189514]